(4Z,7Z,10Z,13Z,16Z,19Z)-docosahexaenoate + reduced [NADPH--hemoprotein reductase] + O2 = (19R,20S)-epoxy-(4Z,7Z,10Z,13Z,16Z)-docosapentaenoate + oxidized [NADPH--hemoprotein reductase] + H2O + H(+)
Rhea reaction RHEA:52120

Left side:
- (4Z,7Z,10Z,13Z,16Z,19Z)-docosahexaenoate: CHEBI:77016; formula C22H31O2, charge -1; SMILES CC/C=C\C/C=C\C/C=C\C/C=C\C/C=C\C/C=C\CCC(=O)[O-]
- reduced [NADPH--hemoprotein reductase]: GENERIC:11964; reactive part FMNH2 (CHEBI:57618)
- O2 [dioxygen]: CHEBI:15379; formula O2, charge 0; SMILES O=O
Right side:
- (19R,20S)-epoxy-(4Z,7Z,10Z,13Z,16Z)-docosapentaenoate [(4Z,7Z,10Z,13Z,16Z,19R,20S)-19,20-epoxydocosapentaenoate]: CHEBI:136410; formula C22H31O3, charge -1; SMILES CC[C@@H]1O[C@@H]1C/C=C\C/C=C\C/C=C\C/C=C\C/C=C\CCC(=O)[O-]
- oxidized [NADPH--hemoprotein reductase]: GENERIC:11965; reactive part FMN (CHEBI:58210)
- H2O [water]: CHEBI:15377; formula H2O, charge 0; SMILES O
- H(+) [hydron]: CHEBI:15378; formula H, charge 1; SMILES [H+]
Reaction SMILES (left to right): CC/C=C\C/C=C\C/C=C\C/C=C\C/C=C\C/C=C\CCC(=O)[O-].CC1=C(C)C=C2C(=C1)NC1=C(NC(=O)NC1=O)N2C[C@H](O)[C@H](O)[C@H](O)COP(=O)([O-])[O-].O=O>>CC[C@@H]1O[C@@H]1C/C=C\C/C=C\C/C=C\C/C=C\C/C=C\CCC(=O)[O-].CC1=C(C)C=C2C(=C1)/N=C1/C(=O)[N-]C(=O)N=C1N2C[C@H](O)[C@H](O)[C@H](O)COP(=O)([O-])[O-].[H]O[H].[H+]
Status: approved, chemically balanced.

Enzymes curated in Swiss-Prot (32 proteins, 17 organisms):
- Homo sapiens (Human): CYP1A1, Cytochrome P450 1A1 (P04798; physiological direction left-to-right; experimental; PMID:19965576); CYP1A2, Cytochrome P450 1A2 (P05177; physiological direction left-to-right; experimental; PMID:19965576); CYP3A4, Cytochrome P450 3A4 (P08684; physiological direction left-to-right; experimental; PMID:19965576); CYP2C8, Cytochrome P450 2C8 (P10632; physiological direction left-to-right; experimental; PMID:19965576); CYP2D6, Cytochrome P450 2D6 (P10635; physiological direction left-to-right; experimental; PMID:19965576); CYP2C19, Cytochrome P450 2C19 (P33261; physiological direction left-to-right; experimental; PMID:19965576); CYP2J2, Cytochrome P450 2J2 (P51589; physiological direction left-to-right; experimental; PMID:19965576)
- Balaenoptera acutorostrata (Common minke whale) (Balaena rostrata): CYP1A2, Cytochrome P450 1A2 (Q3LFT9; physiological direction left-to-right; by similarity); CYP1A1, Cytochrome P450 1A1 (Q3LFU0; physiological direction left-to-right; by similarity)
- Callithrix jacchus (White-tufted-ear marmoset) (Simia Jacchus): CYP1A2, Cytochrome P450 1A2 (O77810; physiological direction left-to-right; by similarity)
- Canis lupus familiaris (Dog) (Canis familiaris): CYP1A1, Cytochrome P450 1A1 (P56590; physiological direction left-to-right; by similarity); CYP1A2, Cytochrome P450 1A2 (P56592; physiological direction left-to-right; by similarity)
- Cavia porcellus (Guinea pig): CYP1A1, Cytochrome P450 1A1 (Q06367; physiological direction left-to-right; by similarity); CYP1A2, Cytochrome P450 1A2 (Q64391; physiological direction left-to-right; by similarity)
- Felis catus (Cat) (Felis silvestris catus): CYP1A2, Cytochrome P450 1A2 (Q5KQT6; physiological direction left-to-right; by similarity); CYP1A1, Cytochrome P450 1A1 (Q5KQT7; physiological direction left-to-right; by similarity)
- Macaca fascicularis (Crab-eating macaque) (Cynomolgus monkey): CYP1A2, Cytochrome P450 1A2 (O77809; physiological direction left-to-right; by similarity); CYP1A1, Cytochrome P450 1A1 (P33616; physiological direction left-to-right; by similarity)
- Macaca fuscata fuscata (Japanese macaque): CYP1A2, Cytochrome P450 1A2 (Q4H4C3; physiological direction left-to-right; by similarity)
- Macaca mulatta (Rhesus macaque): CYP1A1, Cytochrome P450 1A1 (Q6GUR1; physiological direction left-to-right; by similarity)
- Mesocricetus auratus (Golden hamster): CYP1A2, Cytochrome P450 1A2 (P24453; physiological direction left-to-right; by similarity); CYP1A1, Cytochrome P450 1A1 (Q00557; physiological direction left-to-right; by similarity)
- Mus musculus (Mouse): Cyp1a1, Cytochrome P450 1A1 (P00184; physiological direction left-to-right; by similarity); Cyp1a2, Cytochrome P450 1A2 (P00186; physiological direction left-to-right; by similarity)
- Oryctolagus cuniculus (Rabbit): CYP1A2, Cytochrome P450 1A2 (P00187; physiological direction left-to-right; by similarity); CYP1A1, Cytochrome P450 1A1 (P05176; physiological direction left-to-right; by similarity)
- Ovis aries (Sheep): CYP1A1, Cytochrome P450 1A1 (P56591; physiological direction left-to-right; by similarity)
- Pan paniscus (Pygmy chimpanzee) (Bonobo): CYP2D6, Cytochrome P450 2D6 (Q2XNC9; physiological direction left-to-right; by similarity)
- Pan troglodytes (Chimpanzee): CYP2D6, Cytochrome P450 2D6 (Q2XNC8; physiological direction left-to-right; by similarity)
- Pongo abelii (Sumatran orangutan) (Pongo pygmaeus abelii): CYP1A2, Cytochrome P450 1A2 (Q5RBQ1; physiological direction left-to-right; by similarity)
- Rattus norvegicus (Rat): Cyp1a1, Cytochrome P450 1A1 (P00185; physiological direction left-to-right; by similarity); Cyp1a2, Cytochrome P450 1A2 (P04799; physiological direction left-to-right; by similarity)

Literature: PMID:19965576
